MNXR182909: 2-methylpropanoyl-CoA:enzyme N6-(dihydrolipoyl)lysine S-(2-methylpropanoyl)transferase

Reaction: 2-methylpropanoyl-CoA + Enzyme N6-(dihydrolipoyl)lysine = CoA + [Dihydrolipoyllysine-residue (2-methylpropanoyl)transferase] S-(2-methylpropanoyl)dihydrolipoyllysine
Not balanced or not checked.
Compounds:
- 2-methylpropanoyl-CoA (MNXM1104531; chebi:57338), C25H38N7O17P3S, charge -4, SMILES CC(C)C(=O)SCCNC(=O)CCNC(=O)[C@H](O)C(C)(C)COP(=O)([O-])OP(=O)([O-])OC[C@H]1O[C@@H](N2C=NC3=C2N=CN=C3N)[C@H](O)[C@@H]1OP(=O)([O-])[O-]
- Enzyme N6-(dihydrolipoyl)lysine (MNXM731220; seedM:cpd19172), C8H16NOS2*, charge 0, SMILES [*]NC(=O)CCCCC(S)CCS
- CoA (MNXM727276; chebi:57287), C21H32N7O16P3S, charge -4, SMILES CC(C)(COP(=O)([O-])OP(=O)([O-])OC[C@H]1O[C@@H](N2C=NC3=C2N=CN=C3N)[C@H](O)[C@@H]1OP(=O)([O-])[O-])[C@@H](O)C(=O)NCCC(=O)NCCS
- [Dihydrolipoyllysine-residue (2-methylpropanoyl)transferase] S-(2-methylpropanoyl)dihydrolipoyllysine (MNXM737323; chebi:80222), C12H22NO2S2*, charge 0, SMILES [*]NC(=O)CCCCC(S)CCSC(=O)C(C)C

The same reaction in each source database:
- ModelSEED rxn39350 (2-methylpropanoyl-CoA:enzyme N6-(dihydrolipoyl)lysine S-(2-methylpropanoyl)transferase): Isobutyryl-CoA + Enzyme N6-(dihydrolipoyl)lysine = CoA + [Dihydrolipoyllysine-residue (2-methylpropanoyl)transferase] S-(2-methylpropanoyl)dihydrolipoyllysine
